# CD3E (CD3 epsilon subunit of T-cell receptor complex)

Organism: Homo sapiens
Source: PhosphoSitePlus regulatory sites

Modified sites with a known effect (1):
- Y188 phosphorylation: PPVPNPDyEPIRKGQ | domain ITAM | function: molecular association, regulation; phosphorylation | protein binding: NCK2 (disrupted); EPS8 (disrupted); NCK1 (disrupted) | PMID 17617578; 18555270; 32317279

Protein type: Membrane protein, integral; Receptor, misc.
UniProt: P07766
